IlvY regulon
Escherichia coli str. K-12 substr. MG1655, RegPrecise 3

Biological process: Branched-chain amino acid biosynthesis
Effector: 2-Acetolactate
Regulator family: LysR
Regulator locus tag: b3773
Regulog: IlvY - Enterobacteriales
Regulator type: Transcription factor
Regulation mode: repressor (activator)
Size: 2 genes in 2 operons
Method: comparative genomics reconstruction; positions are relative to the first gene's start codon

Regulated operons:
- ilvC. Sites: GTTGCAAAAATTGCAAT at -127 (score 5.2); ATATCAATTTCCGCAAT at -96 (score 4.7). Genes: ilvC (b3774): ketol-acid reductoisomerase.
- ilvY. Sites: ATTGCGGAAATTGATAT at -70 (score 4.7); ATTGCAATTTTTGCAAC at -39 (score 5.2). Genes: ilvY (b3773): transcriptional activator IlvY.
